A human disease entry

Pathogens
  Human papillomavirus type 6b
  Human papillomavirus type 10
  human papillomavirus type 11

Drugs
  Podofilox
  Imiquimod
  Sinecatechins
  Recombinant adsorbed quadrivalent human papillomavirus virus-like particle vaccine
  Human papillomavirus 9-valent vaccine, recombinant
  Interferon alfa-2b

This disease is Condyloma acuminatum.
KEGG disease H01418
Also called: Condylomata acuminata; Genital warts
Category: Viral infectious disease

Condyloma acuminatum is a sexually transmitted infection (STI) caused by the human papillomavirus (HPV). It is characterized by fleshy papules on the mucosa and skin of the anorectum and genitalia, with genital disease being more prevalent than anorectal disease. Warts tend to be painless, but may be associated with some discomfort or itching.

Classification
  Human diseases in ICD-11 classification > 01 Certain infectious or parasitic diseases > Predominantly sexually transmitted infections > 1A95  Anogenital warts
  Genome-based classification of infectious diseases > Viral infections > Infections caused by dsDNA viruses
  Infectious diseases by law in Japan [br08406.html]

Cross-references
  ICD-11: 1A95
  MeSH: D003218

References
  Richards S. An overview of genital warts. Nurs Stand 28:46-50 (2014) doi:10.7748/ns2014.02.28.24.46.e8344
  McCutcheon T. Anal condyloma acuminatum. Gastroenterol Nurs 32:342-9 (2009) doi:10.1097/SGA.0b013e3181b85d4e
